3-Sulfopyruvate (cpd03285) in ModelSEED biochemistry

formula C3H2O6S, charge -2, mass 166.0; SMILES O=C([O-])C(=O)CS(=O)(=O)[O-]; InChIKey BUTHMSUEBYPMKJ-UHFFFAOYSA-L

Synonyms: 2-oxo-3-sulfonatopropanoate; 3-Sulfopyruvic acid; 3-sulfonatopyruvate; 3-sulfonatopyruvate dianion; sulfopyruvate

KEGG C05528; MetaCyc CPD-380; ChEBI 57940; BiGG 3spyr

Formed in:
- 2-Oxoglutarate + L-Cysteate <=> L-Glutamate + 3-Sulfopyruvate (rxn01757, EC 2.6.1.1)
- NAD + (S)-3-Sulfolactate <=> NADH + H+ + 3-Sulfopyruvate (rxn03963, EC 1.1.1.272, 1.1.1.310)
- NADP + (S)-3-Sulfolactate <=> NADPH + H+ + 3-Sulfopyruvate (rxn03964, EC 1.1.1.272)
- NAD + (2R)-3-Sulfolactate <=> NADH + H+ + 3-Sulfopyruvate (rxn04934, EC 1.1.1.272, 1.1.1.337)
- NADP + (2R)-3-Sulfolactate <=> NADPH + H+ + 3-Sulfopyruvate (rxn04935, EC 1.1.1.272, 1.1.1.338)
- NAD + L-sulfolactate <=> NADH + H+ + 3-Sulfopyruvate (rxn10601)
- NADP + L-sulfolactate <=> NADPH + H+ + 3-Sulfopyruvate (rxn10602)
- (2R)-3-Sulfolactate + NAD-P-OR-NOP <=> H+ + 3-Sulfopyruvate + NADH-P-OR-NOP (rxn16881, EC 1.1.1.272)
- Acceptor + RS-3-Sulfolactate <=> 3-Sulfopyruvate + Donor-H2 (rxn22089, EC 1.1.1.-)
- 2-Oxoglutarate + L-Cysteate <=> 3-Sulfopyruvate + DL-Glutamate (rxn31662, EC 2.6.1.1)
Consumed in:
- H+ + 3-Sulfopyruvate => CO2 + Sulfoacetaldehyde (rxn04026, EC 4.1.1.79)
- NADH + H+ + 3-Sulfopyruvate <=> NAD + 3-Sulfolactate (rxn14302, EC 1.1.1.272)